Curated chemical-gene interactions, Comparative Toxicogenomics Database
Organism: Dicentrarchus labrax

The compound results in decreased activity of protein:
- CA2 (PMID 22561108)

Compound: cyhalothrin (MeSH C037304)
